MNXR167181: reaction in the MetaNetX namespace

Reaction: AH2 + 4-hydroxy-1-pyrroline-2-carboxylate = cis-4-hydroxy-D-proline + A
Not balanced or not checked.
Compounds:
- AH2 (MNXM1105763; chebi:17499), H4*, charge 0, SMILES [H][*]([H])([H])[H]
- 4-hydroxy-1-pyrroline-2-carboxylate (MNXM1992; chebi:57745), C5H6NO3, charge -1, SMILES O=C([O-])C1=NCC(O)C1
- cis-4-hydroxy-D-proline (MNXM2813; chebi:57690), C5H9NO3, charge 0, SMILES O=C([O-])[C@H]1C[C@@H](O)C[NH2+]1
- A (MNXM35; chebi:13193), H4*, charge 0, SMILES [H][*]([H])([H])[H]

The same reaction in each source database:
- Rhea 36559: cis-4-hydroxy-D-proline + A = 4-hydroxy-1-pyrroline-2-carboxylate + AH2 + H(+)
